Is Non-Homologous End-Joining Really an Inherently Error-Prone Process?
Is Non-Homologous End-Joining Really an Inherently Error-Prone Process?. Mireille Bétermier, et al. PLoS Genet. 2014 Jan;10(1):e1004086. PMC3894167, F1

A) The canonical C-NHEJ. The heterodimer Ku80-Ku70 binds to the DNA ends, which then recruit DNA-PKcs. Note that DNA-PK is absent from yeast. Several proteins, including Artemis, the polynucleotide kinase (PNK), and members of the polymerase X family, process the DNA ends for subsequent steps –. In the last step, ligase IV, associated with its co-factors Xrcc4 and Cernunos/Xlf, joins the ends –. B) A-EJ. Parp1 plays a role in the initiation process , , , . Without the protection by Ku70/Ku80, the DNA ends are resected in a reaction favored by the nuclease activity of Mre11 and CtIP , . It has been proposed that a single-strand DNA resection reveals complementary microhomologies (two to four nt or more) that can anneal; gap filling completes the end-joining. Subsequently, Xrcc1 and ligase III (which can be substituted by ligase I) complete A-EJ , , . A-EJ is always associated with deletions at the junctions and frequently (but not systematically) involves microhomologies that are distant from the DSB. The histone H1 has also been shown to act in A-EJ . C) Two-step model for the choice of the DSB repair pathway , . The MRN complex and ATM are involved in the early steps of DSB signaling and can activate both C-NHEJ and A-EJ. 1) Binding of Ku80/Ku70 protects from ssDNA resection, leading to a conservative DSB repair outcome through C-NHEJ. The nuclease activity of Mre11 and CtIP can initiate ssDNA resection. 2) A short ssDNA resection allows A-EJ but not homologous recombination. A long ssDNA resection allows A-EJ and HR, but HR requires the presence of homologous sequences. A-EJ results in error-prone repair associated with deletions at the repair junctions with frequent use of microhomologies distant from the DSB.

Candidate Homo sapiens genes, from OCR of the figure and alias matching: MRE11, PARP1, XRCC3, ATM
